Pathway figure: MicroRNAs regulate the smoking‐related ERBB2 signaling pathway
Paper: Persistence of smoking induced non‐small cell lung carcinogenesis by decreasing ERBB pathway‐related microRNA expression. Lianmin Zhang, et al. Thorac Cancer. 2019 Apr;10(4):890-897. PMC6449224, F4
Possible Homo sapiens genes, matched automatically to the figure's text: CAMK2G, PRKCA, EGF, CBL, TGFA, AR, CRK, BTC, JUN, PAK6, HBEGF, EREG, MYC, SHE, GRB2, NRG2, MTOR, BAD, NRG4, NRG3
Possible Mus musculus genes, matched automatically to the figure's text: Camk2g, Prkca, Egf, Cbl, Tgfa, Ar, Crk, Btc, Jun, Pak6, Hbegf, Ereg, Myc, She, Grb2, ras, Nrg2, tp, Mtor, Bad, Nrg4, Erbb4, pl, Nrg3
